A KEGG ortholog group

[Reactions catalysed]
  4-Methylthiobutanaldoxime + L-Cysteine + [Reduced NADPH---hemoprotein reductase] + Oxygen <=> S-(4-Methylthiobutylthiohydroximoyl)-L-cysteine + [Oxidized NADPH---hemoprotein reductase] + 2 H2O (R08666)

[Pathways]
  Glucosinolate biosynthesis (map00966)
  Biosynthesis of secondary metabolites (map01110)
  2-Oxocarboxylic acid metabolism (map01210)

[Modules]
  Glucosinolate biosynthesis, homomethionine => glucoiberverin / dihomomethionine => glucoerucin (M01064)

[Functional classification]
  KEGG Orthology (KO) > Brite Hierarchies > Protein families: metabolism > Cytochrome P450
  Enzymes > 1. Oxidoreductases > 1.14  Acting on paired donors, with incorporation or reduction of molecular oxygen > 1.14.14  With reduced flavin or flavoprotein as one donor, and incorporation of one atom of oxygen into the other donor > 1.14.14.43  (methylsulfanyl)alkanaldoxime N-monooxygenase
  Cytochrome P450 > Cytochrome P450, plant type > CYP83 family

The ortholog described above: (methylthio)alkanaldoxime N-monooxygenase
KEGG ortholog K12156
Symbol: CYP83A1
EC: 1.14.14.43

[Genes in model organisms]
  Arabidopsis thaliana (thale cress): CYP83A1

[References]
  Naur P et al. CYP83A1 and CYP83B1, two nonredundant cytochrome P450 enzymes metabolizing oximes in the biosynthesis of glucosinolates in Arabidopsis. Plant Physiol 133:63-72 (2003) doi:10.1104/pp.102.019240
